Putrescine biosynthesis via agmatine pathway in Escherichia coli O157:H7 (strain EC4115 / EHEC)

Class: Amine and polyamine biosynthesis

Sub-pathway: putrescine from agmatine
Step 1 of 1: Agmatinase, gene speB (ECH74115_4239), UniProt B5YQD4, EC 3.5.3.11
  agmatine + H2O = urea + putrescine [RHEA:13929]
  Cofactors: Mn(2+)
  Evidence for the pathway: by sequence model
